Organism: Homo sapiens
Source: CORUM
Cell line: HeLa cells
Purification: coimmunoprecipitation
Reference: PMID 11755531

Subunits (3):
- PRKCZ (protein kinase C zeta): Protein kinase C zeta type
- PAWR (pro-apoptotic WT1 regulator): PRKC apoptosis WT1 regulator protein
- SQSTM1 (sequestosome 1): Sequestosome-1

Complex: PAWR-PRKCZ-SQSTM1 complex
PRKzeta (PRKCZ) promotes cell proliferation and survival likely through regulation of AP-1 and nuclear factor UB (NFUB) activation pathways, respectively. Within the PAWR-PRKCZ-SQSTM1 complex, SQSTM1 (p62) restores the PAWR(PAR-4)-mediated suppressed NFUB activity and protects cells from apoptotic death.
Synonyms: PAR4-PRKCZ-p62 complex
Functions: regulation of programmed cell death; regulation of canonical NF-kappaB signal transduction
